fenfluthrin
Musca domestica, Comparative Toxicogenomics Database, MeSH C047220

Interactions in context:
- PARA gene mutant form results in decreased susceptibility to fenfluthrin (PMID 29183579)
